# HOXB13
Type: protein
Organism: Homo sapiens
Identifier: Q92826
Protein name: Homeobox protein Hox-B13

Targets:
- HOXB13 represses the expression of AR by transcriptional regulation (indirect). PMID 15604291
- HOXB13 represses the expression of TCF4 by transcriptional regulation (indirect). PMID 15928669